AM 251
Homo sapiens, Comparative Toxicogenomics Database, MeSH C103505

AM 251 results in increased expression of mRNA:
- ARPP21, ASS1, ATF5, CARS1, CD55, CEBPG, CHRNB3, CKLF, CTH, DDIT3, DDIT4, FRA10AC1, GPX1, H2AC6, HAX1, HMOX1, HNMT, IMMP2L, IRF2BPL, NCOA7, PEA15, RNASEH1, RPL34P2, RWDD1, S100A2, SARS1, SESN2, SLC1A4, SLC30A1, SLC7A5, SNHG32, TBL1X, TMEM126A, TPT1P8, TRIB3, TSPAN10, TXNIP, VLDLR, WARS1, XBP1, YARS1, ZMYM6 (PMID 16500647)
- FOSB (PMID 27936102)
- SLC46A1 (PMID 19145103)

AM 251 results in decreased expression of mRNA:
- ARPC4, CAP2, CAPZA1P1, CAVIN2, CCDC86, DHX9, EFTUD2, FEN1, GTF3C5, HSPA1B, HSPA8, LMNB2, MAP2K3, MCM3, MCM5, MFN2, NCAPD3, PAPOLA, PPIF, PTBP1, RACGAP1, RAD54L, RCC1, RCC1L, RFC5, RPA1, SLC18B1, SPTBN1, SRSF1, STAM, STAT3, SUGP2, SUN1, TACC3, UGCG, UHRF1, ZNF142 (PMID 16500647)
- SNAI1 (PMID 27936102)

AM 251 results in increased expression of protein:
- ABCG2, EGFR (PMID 27423937)
- CDH1 (PMID 27936102)
- MMP2 (PMID 29883990)

AM 251 results in decreased activity of protein:
- CNR1 (PMID 29883990)

AM 251 results in increased activity of protein:
- GPR55 (PMID 27423937)

Interactions in context:
- 4-(4-(3-hydroxyphenyl)-3-(4-methylphenyl)-6-oxo-1H,4H,5H,6H-pyrrolo(3,4-c)pyrazol-5-yl)benzoic acid inhibits the reaction [AM 251 results in increased expression of ABCG2 protein] (PMID 27423937)
- 4'-methoxy-1-naphthylfenoterol inhibits the reaction [AM 251 results in increased expression of ABCG2 protein] (PMID 27423937)
- AM 251 inhibits the reaction [TGFB1 protein results in increased expression of ACTA2 mRNA] (PMID 27936102)
- AM 251 inhibits the reaction [Cannabidiol results in increased phosphorylation of AKT1 protein] (PMID 33817834)
- AM 251 inhibits the reaction [Dronabinol results in decreased phosphorylation of and results in decreased activity of AKT1 protein] (PMID 17583570)
- AM 251 inhibits the reaction [anandamide results in decreased activity of BDKRB1 protein] (PMID 19022239)
- AM 251 inhibits the reaction [Cannabidiol inhibits the reaction [Lipopolysaccharides results in increased expression of CASP1 protein]] (PMID 34269108)
- AM 251 inhibits the reaction [TGFB1 protein results in decreased expression of CDH1 mRNA] (PMID 27936102)
- AM 251 inhibits the reaction [TGFB1 protein results in decreased expression of CDH1 protein] (PMID 27936102)
- AM 251 inhibits the reaction [Cannabidiol results in increased expression of CNR1 protein] (PMID 33817834)
- AM 251 inhibits the reaction [TGFB1 protein results in increased expression of COL1A1 mRNA] (PMID 27936102)
- AM 251 inhibits the reaction [TGFB1 protein results in increased expression of COL1A2 mRNA] (PMID 27936102)
- AM 251 inhibits the reaction [TGFB1 protein results in increased expression of COL4A1 mRNA] (PMID 27936102)
- AM 251 promotes the reaction [Capsaicin results in increased secretion of CXCL8 protein] (PMID 20619260)
- 4-(4-(3-hydroxyphenyl)-3-(4-methylphenyl)-6-oxo-1H,4H,5H,6H-pyrrolo(3,4-c)pyrazol-5-yl)benzoic acid inhibits the reaction [AM 251 results in increased expression of EGFR protein] (PMID 27423937)
- 4'-methoxy-1-naphthylfenoterol inhibits the reaction [AM 251 results in increased expression of EGFR protein] (PMID 27423937)
- AM 251 affects the reaction [Dronabinol results in decreased expression of ERVFRD-1 mRNA] (PMID 26070387)
- AM 251 inhibits the reaction [Dronabinol results in decreased expression of ERVW-1 mRNA] (PMID 26070387)
- [AM 251 co-treated with iodopravadoline] promotes the reaction [IL1B protein results in increased expression of and results in increased activity of F3 protein] (PMID 27556861)
- [AM 251 co-treated with iodopravadoline] promotes the reaction [methanandamide promotes the reaction [IL1B protein results in increased expression of and results in increased activity of F3 protein]] (PMID 27556861)
- AM 251 inhibits the reaction [TGFB1 protein results in increased expression of FOSB mRNA] (PMID 27936102)
- 4-(4-(3-hydroxyphenyl)-3-(4-methylphenyl)-6-oxo-1H,4H,5H,6H-pyrrolo(3,4-c)pyrazol-5-yl)benzoic acid inhibits the reaction [AM 251 results in increased activity of GPR55 protein] (PMID 27423937)
- 4'-methoxy-1-naphthylfenoterol inhibits the reaction [AM 251 results in increased activity of GPR55 protein] (PMID 27423937)
- AM 251 inhibits the reaction [Cannabidiol results in increased expression of ICAM1 mRNA] (PMID 22198381)
- AM 251 inhibits the reaction [TGFB1 protein results in increased expression of JUNB mRNA] (PMID 27936102)
- AM 251 inhibits the reaction [anandamide results in increased phosphorylation of and results in increased activity of MAPK1 protein] (PMID 19477951)
- AM 251 inhibits the reaction [Dronabinol results in decreased phosphorylation of and results in decreased activity of MAPK1 protein] (PMID 17583570)
- AM 251 inhibits the reaction [Dronabinol results in increased phosphorylation of MAPK1 protein] (PMID 18159069, 29285308)
- AM 251 inhibits the reaction [methanandamide results in increased phosphorylation of MAPK1 protein] (PMID 18159069)
- AM 251 inhibits the reaction [anandamide results in increased phosphorylation of and results in increased activity of MAPK3 protein] (PMID 19477951)
- AM 251 inhibits the reaction [Dronabinol results in decreased phosphorylation of and results in decreased activity of MAPK3 protein] (PMID 17583570)
- AM 251 inhibits the reaction [Dronabinol results in increased phosphorylation of MAPK3 protein] (PMID 18159069, 29285308)
- AM 251 inhibits the reaction [methanandamide results in increased phosphorylation of MAPK3 protein] (PMID 18159069)
- AM 251 inhibits the reaction [TGFB1 protein results in increased expression of MMP2 mRNA] (PMID 27936102)
- AM 251 inhibits the reaction [Dronabinol results in decreased expression of OPRL1 mRNA] (PMID 21603976)
- AM 251 inhibits the reaction [Dronabinol results in decreased expression of OPRL1 protein] (PMID 21603976)
- AM 251 inhibits the reaction [HU 211 results in increased cleavage of PARP1 protein] (PMID 19509271)
- [AM 251 co-treated with iodopravadoline] inhibits the reaction [Dronabinol results in increased phosphorylation of PTK2 protein] (PMID 31461164)
- AM 251 inhibits the reaction [TGFB1 protein results in increased phosphorylation of SMAD3 protein] (PMID 27936102)
- AM 251 inhibits the reaction [TGFB1 protein results in increased expression of SNAI1 mRNA] (PMID 27936102)
- AM 251 inhibits the reaction [TGFB1 protein results in increased expression of SNAI2 mRNA] (PMID 27936102)
- AM 251 inhibits the reaction [Cannabidiol results in increased phosphorylation of STAT3 protein] (PMID 33817834)
- AM 251 inhibits the reaction [TGFB1 protein results in increased expression of TGFB2 mRNA] (PMID 27936102)
- AM 251 inhibits the reaction [TGFB1 protein results in increased expression of TGFB3 mRNA] (PMID 27936102)
- AM 251 inhibits the reaction [TGFB1 protein results in increased expression of TGFBR1 mRNA] (PMID 27936102)
- AM 251 inhibits the reaction [Dronabinol results in increased expression of TIMP1 protein] (PMID 18159069)
- AM 251 inhibits the reaction [methanandamide results in increased expression of TIMP1 protein] (PMID 18159069)
- [iodopravadoline co-treated with AM 251] inhibits the reaction [Dronabinol results in increased expression of TIMP1 protein] (PMID 18159069)
- [iodopravadoline co-treated with AM 251] inhibits the reaction [methanandamide results in increased expression of TIMP1 protein] (PMID 18159069)
- AM 251 inhibits the reaction [arachidonyl-2-chloroethylamide inhibits the reaction [lipopolysaccharide, Escherichia coli O111 B4 results in increased secretion of VEGFA protein]] (PMID 26467187)
- AM 251 inhibits the reaction [arachidonyl-2-chloroethylamide inhibits the reaction [lipopolysaccharide, Escherichia coli O111 B4 results in increased secretion of VEGFC protein]] (PMID 26467187)

Effects on cell and tissue processes:
- 4-(4-(3-hydroxyphenyl)-3-(4-methylphenyl)-6-oxo-1H,4H,5H,6H-pyrrolo(3,4-c)pyrazol-5-yl)benzoic acid inhibits the reaction [AM 251 results in increased activation of protein kinase B activity], in Pancreas, Cell Line, Tumor (PMID 27423937)
- 4'-methoxy-1-naphthylfenoterol inhibits the reaction [AM 251 results in increased activation of protein kinase B activity], in Pancreas, Cell Line, Tumor (PMID 27423937)
- AM 251 results in increased activation of protein kinase B activity, in Pancreas, Cell Line, Tumor (PMID 27423937)
- AM 251 results in increased cell chemotaxis, in Breast, Cell Line, Tumor, Stem Cells (PMID 29552056)
- AM 251 results in increased cell chemotaxis, in Breast, Cell Line, Tumor (PMID 29552056)
- [AM 251 results in increased cellular response to amyloid-beta] which results in increased cell death, in Neurons, Cell Line, Tumor (PMID 31104297)
- AM 251 inhibits the reaction [Dronabinol results in increased cell migration], in Adipose Tissue, Mesenchymal Stem Cells (PMID 29285308)
- AM 251 inhibits the reaction [3-(2-hydroxy-4-(1,1-dimethylheptyl)phenyl)-4-(3-hydroxypropyl)cyclohexanol affects cellular calcium ion homeostasis], in Muscles, Cell Line, Tumor, Intracellular Space (PMID 33174160)
- AM 251 inhibits the reaction [3-(2-hydroxy-4-(1,1-dimethylheptyl)phenyl)-4-(3-hydroxypropyl)cyclohexanol results in decreased cellular metabolic process], in Muscles, Cell Line, Tumor (PMID 33174160)
- AM 251 promotes the reaction [APP protein modified form results in decreased cellular metabolic process], in Neurons, Cell Line, Tumor (PMID 28721267)
- [aristolochic acid I affects cellular metabolic process] which results in increased abundance of AM 251, in Kidney, Cell Line (PMID 33212167)
- AM 251 results in increased cellular response to amyloid-beta, in Neurons, Cell Line, Tumor (PMID 31104297)
- AM 251 inhibits the reaction [3-(2-hydroxy-4-(1,1-dimethylheptyl)phenyl)-4-(3-hydroxypropyl)cyclohexanol results in increased creatine kinase activity], in Muscles, Cell Line, Tumor, Extracellular Fluid (PMID 33174160)
- AM 251 inhibits the reaction [anandamide inhibits the reaction [[[Medroxyprogesterone Acetate co-treated with Estradiol co-treated with 8-Bromo Cyclic Adenosine Monophosphate] results in increased decidualization] which results in increased expression of PTGS2 protein]], in Endometrium, Stromal Cells, Cell Line, Transformed (PMID 26945481)
- AM 251 inhibits the reaction [N-arachidonylglycine results in increased large conductance calcium-activated potassium channel activity], in Human Umbilical Vein Endothelial Cells, Cell Line (PMID 29355732)
- AM 251 inhibits the reaction [Cannabidiol inhibits the reaction [[[TNF protein co-treated with IFNG protein] affects macromolecule localization] which affects the localization of Dextrans]], in Caco-2 Cells (PMID 31054246)
- AM 251 inhibits the reaction [4-(3-3,4-p-menthadien-(1,8)-yl)olivetol results in increased membrane hyperpolarization], in Human Umbilical Vein Endothelial Cells, Cell Line (PMID 29355732)
- AM 251 results in increased negative regulation of cell population proliferation, in Myeloid Cells, Cell Line, Tumor (PMID 29883990)
- AM 251 inhibits the reaction [Cannabidiol inhibits the reaction [amyloid beta-protein (1-42) results in decreased neuron projection development]], in Cell Line, Tumor, Neurites (PMID 33817834)
- AM 251 inhibits the reaction [bisphenol A results in increased neutral lipid biosynthetic process], in Hepatocytes, Cell Line, Transformed (PMID 27014939)
- AM 251 inhibits the reaction [Cannabidiol inhibits the reaction [Lipopolysaccharides results in increased NLRP3 inflammasome complex]], in Mouth, Keratinocytes (PMID 34269108)
- AM 251 inhibits the reaction [linoleamide analog inhibits the reaction [manganese chloride results in increased positive regulation of cell death]], in Neuroglia, Cell Line, Tumor (PMID 29288688)
- AM 251 inhibits the reaction [oleylamide analog inhibits the reaction [manganese chloride results in increased positive regulation of cell death]], in Neuroglia, Cell Line, Tumor (PMID 29288688)
- AM 251 results in increased positive regulation of cell migration, in Myeloid Cells, Cell Line, Tumor (PMID 29883990)
- 4-(4-(3-hydroxyphenyl)-3-(4-methylphenyl)-6-oxo-1H,4H,5H,6H-pyrrolo(3,4-c)pyrazol-5-yl)benzoic acid inhibits the reaction [AM 251 results in increased positive regulation of protein import into nucleus], in Pancreas, Cell Line, Tumor (PMID 27423937)
- 4-(4-(3-hydroxyphenyl)-3-(4-methylphenyl)-6-oxo-1H,4H,5H,6H-pyrrolo(3,4-c)pyrazol-5-yl)benzoic acid inhibits the reaction [[AM 251 results in increased positive regulation of protein import into nucleus] which affects the localization of CTNNB1 protein modified form], in Pancreas, Cell Line, Tumor (PMID 27423937)
- 4-(4-(3-hydroxyphenyl)-3-(4-methylphenyl)-6-oxo-1H,4H,5H,6H-pyrrolo(3,4-c)pyrazol-5-yl)benzoic acid inhibits the reaction [[AM 251 results in increased positive regulation of protein import into nucleus] which affects the localization of HIF1A protein], in Pancreas, Cell Line, Tumor (PMID 27423937)
- 4-(4-(3-hydroxyphenyl)-3-(4-methylphenyl)-6-oxo-1H,4H,5H,6H-pyrrolo(3,4-c)pyrazol-5-yl)benzoic acid inhibits the reaction [[AM 251 results in increased positive regulation of protein import into nucleus] which affects the localization of PKM protein modified form], in Pancreas, Cell Line, Tumor (PMID 27423937)
- 4'-methoxy-1-naphthylfenoterol inhibits the reaction [AM 251 results in increased positive regulation of protein import into nucleus], in Pancreas, Cell Line, Tumor (PMID 27423937)
- 4'-methoxy-1-naphthylfenoterol inhibits the reaction [[AM 251 results in increased positive regulation of protein import into nucleus] which affects the localization of CTNNB1 protein modified form], in Pancreas, Cell Line, Tumor (PMID 27423937)
- 4'-methoxy-1-naphthylfenoterol inhibits the reaction [[AM 251 results in increased positive regulation of protein import into nucleus] which affects the localization of HIF1A protein], in Pancreas, Cell Line, Tumor (PMID 27423937)
- 4'-methoxy-1-naphthylfenoterol inhibits the reaction [[AM 251 results in increased positive regulation of protein import into nucleus] which affects the localization of PKM protein modified form], in Pancreas, Cell Line, Tumor (PMID 27423937)
- AM 251 results in increased positive regulation of protein import into nucleus, in Pancreas, Cell Line, Tumor (PMID 27423937)
- [AM 251 results in increased positive regulation of protein import into nucleus] which affects the localization of CTNNB1 protein modified form, in Pancreas, Cell Line, Tumor (PMID 27423937)
- [AM 251 results in increased positive regulation of protein import into nucleus] which affects the localization of HIF1A protein, in Pancreas, Cell Line, Tumor (PMID 27423937)
- [AM 251 results in increased positive regulation of protein import into nucleus] which affects the localization of PKM protein modified form, in Pancreas, Cell Line, Tumor (PMID 27423937)
- AM 251 inhibits the reaction [anandamide inhibits the reaction [[[Medroxyprogesterone Acetate co-treated with Estradiol co-treated with 8-Bromo Cyclic Adenosine Monophosphate] results in increased prostaglandin secretion] which results in increased secretion of Dinoprostone]], in Endometrium, Stromal Cells, Cell Line, Transformed (PMID 26945481)
- AM 251 inhibits the reaction [anandamide inhibits the reaction [[[Medroxyprogesterone Acetate co-treated with Estradiol co-treated with Cyclic AMP] results in increased prostaglandin secretion] which results in increased secretion of Dinoprostone]], in Decidua, Fibroblasts, Cells, Cultured (PMID 26945481)
- AM 251 inhibits the reaction [[arachidonyl-2-chloroethylamide affects reactive oxygen species metabolic process] which results in increased abundance of Reactive Oxygen Species], in Lung, Macrophages, Cells, Cultured (PMID 26467187)
